MNXR159564: Octanoyl-[acyl-carrier protein]:malonyl-[acyl-carrier-protein] C-acyltransferase (decarboxylating)

Reaction: 3 Oxodecanoyl acyl carrier protein + CO2 + acyl carrier protein = Octodecanoyl-ACP + carboxyacetyl-[acyl-carrier protein]
Not balanced or not checked.
Compounds:
- 3 Oxodecanoyl acyl carrier protein (MNXM1091923; biggM:3oxdeACP)
- CO2 (MNXM13; chebi:16526), CO2, charge 0, SMILES O=C=O
- acyl carrier protein (named as in the source reaction)
- Octodecanoyl-ACP (MNXM1093476; biggM:octACP)
- carboxyacetyl-[acyl-carrier protein] (MNXM731937; chebi:17330), C3H3O3S*, charge 0, SMILES [*]SC(=O)CC(=O)O

The same reaction in each source database:
- BiGG MCMAT4m (Octanoyl-[acyl-carrier protein]:malonyl-[acyl-carrier-protein] C-acyltransferase (decarboxylating)): Acyl carrier protein + CO2 CO2 + 3 Oxodecanoyl acyl carrier protein C10H17O2X = H+ + Malonyl-[acyl-carrier protein] + Octodecanoyl-ACP
